Reaction: N-Acetyl-L-tyrosine methyl ester + H2O = N-acetyl-L-tyrosine + methanol
Mass and charge balanced.
Compounds:
- N-Acetyl-L-tyrosine methyl ester (MNXM168476; sabiorkM:29203), C12H15NO4, charge 0, SMILES COC(=O)C(CC1=CC=C(O)C=C1)N=C(C)O
- H2O (WATER; mnx:WATER), H2O, charge 0, SMILES [H]O[H]
- N-acetyl-L-tyrosine (MNXM63521; chebi:21563), C11H13NO4, charge 0, SMILES CC(=O)N[C@@H](CC1=CC=C(O)C=C1)C(=O)O
- methanol (MNXM729799; chebi:17790), CH4O, charge 0, SMILES [H]OC([H])([H])[H]

The same reaction in each source database:
- SABIO-RK: H2O + N-Acetyl-L-tyrosine methyl ester = Methanol + N-Acetyl-L-tyrosine

Names: subtilisin
EC numbers: 3.4.21.62 (subtilisin)
Source identifiers: SABIO-RK 13700
MetaNetX MNXR132251
